SynGO synapse annotation of Sncb
GO-CAM causal activity model. Organism: Rattus norvegicus.
Rationale: Fig.2: "Ultrastructural localization of PNP 14 immunoreactivity in the rat cerebellar cortex" - Literal: "Electron microscopic observation revealed many gold particles representing PNP 14 immunoreactivity, in axon terminals.. In addition, the gold particles indicating PNP 14 immunoreactivities were observed throughout the cytoplasmic matrices in the axon terminals. However, few gold particles were detected on the mitochondria, small clear synaptic vesicles and dense granular vesicles in the axon terminals.". Experimental description: "Ultrastructural localization of PNP 14 immunoreactivity in the rat cerebellar cortex"
Gene products: Sncb

Annotated activities:
1. activity of Sncb [cell-based assay, electron microscopy, immunodetection assay: PMID 7877458]
   occurs in: presynaptic cytosol (part of cerebellum) [PMID 7877458]